maltol
Homo sapiens, Comparative Toxicogenomics Database, MeSH C008316

Effects on cell and tissue processes:
- maltol affects amino acid biosynthetic process, in Bronchi, Epithelial Cells (PMID 34009373)
- maltol results in increased cell death, in Keratinocytes, Cells, Cultured (PMID 38598786)
- maltol results in decreased cellular metabolic process, in Lung, Epithelial Cells, Cell Line (PMID 30808901)
- [[Polystyrenes results in increased abundance of Microplastics] which affects metabolic process] which results in increased abundance of maltol, in Liver, Epithelial Cells, Cell Line, Transformed (PMID 38065500)
